Equation: an NDP-alpha-D-glucose + [(1->4)-alpha-D-glucosyl](n) = [(1->4)-alpha-D-glucosyl](n+1) + a ribonucleoside 5'-diphosphate + H(+)
Left side:
- an NDP-alpha-D-glucose [NDP-α-D-glucose(2−)]: CHEBI:76533; formula C11H19O15P2R, charge -2; SMILES *[C@@H]1O[C@H](COP(=O)([O-])OP(=O)([O-])O[C@H]2O[C@H](CO)[C@@H](O)[C@H](O)[C@H]2O)[C@@H](O)[C@H]1O
- [(1->4)-alpha-D-glucosyl](n): POLYMER:9584; formula H2O(C6H10O5)n, charge (0)(0)n; polymer of CHEBI:15444
Right side:
- [(1->4)-alpha-D-glucosyl](n+1): POLYMER:9587; formula H2O(C6H10O5)n+1, charge (0)(0)n+1; polymer of CHEBI:15444
- a ribonucleoside 5'-diphosphate [nucleoside 5'-diphosphate(3−)]: CHEBI:57930; formula C5H8O10P2R, charge -3; SMILES *[C@@H]1O[C@H](COP(=O)([O-])OP(=O)([O-])[O-])[C@@H](O)[C@H]1O
- H(+) [hydron]: CHEBI:15378; formula H, charge 1; SMILES [H+]
Status: approved, chemically balanced.
General form of 1 reaction(s):
- [(1->4)-alpha-D-glucosyl](n) + ADP-alpha-D-glucose = [(1->4)-alpha-D-glucosyl](n+1) + ADP + H(+) (RHEA:18189)

Enzymes curated in Swiss-Prot (17 proteins, 16 organisms):
- Fagopyrum esculentum (Common buckwheat) (Polygonum fagopyrum): (P84633; experimental)
- Aegilops tauschii subsp. strangulata (Goatgrass): (P84766; by similarity)
- Arabidopsis thaliana (Mouse-ear cress): GBSS1 (Q9MAQ0; by similarity)
- Hordeum vulgare (Barley): WAXY (P09842); (Q8LL05)
- Ipomoea batatas (Sweet potato) (Convolvulus batatas): WAXY (Q42857)
- Manihot esculenta (Cassava) (Jatropha manihot): WAXY (Q43784)
- Oryza glaberrima (African rice): WAXY (Q42968)
- Oryza sativa (Rice): WAXY (P0C585)
- Oryza sativa subsp. indica (Rice): WAXY (A2Y8X2)
- Oryza sativa subsp. japonica (Rice): WAXY (Q0DEV5)
- Pisum sativum (Garden pea) (Lathyrus oleraceus): (Q43092)
- Secale cereale (Rye): (P84765; by similarity)
- Solanum tuberosum (Potato): WAXY (Q00775)
- Sorghum bicolor (Sorghum) (Sorghum vulgare): WAXY (Q43134)
- Triticum aestivum (Wheat): WAXY (P27736)
- Zea mays (Maize): WAXY (P04713)

Literature: PMID:10393240, PMID:9765530, PMID:9951718

Enzyme classification: EC 2.4.1.242, NDP-glucose--starch glucosyltransferase
Gene Ontology function: GO:0033840 alpha-1,4-glucan glucosyltransferase (NDP-glucose donor) activity
Cross-references: MetaCyc 2.4.1.242-RXN; KEGG R07261
Rhea entry RHEA:15873.
